Nalorphine
KEGG compound C11787

Properties:
* Formula: C19H21NO3
* Exact mass: 311.1521
* Mol weight: 311.37

Comment:
* Same as: D08247

Cross-references:
* CAS: 62-67-9
* PubChem: 13951
* NIKKAJI: J4.825I
